Organism: Homo sapiens

Regulation collected from pathway and interaction resources:
1. Binding partners, no direction known: IKBKG [InnateDB, Lit-BM-17; PMID 20098747]

Intercellular roles and location: intracellular

Target: AMMECR1L
Identifier: Q6DCA0
Protein name: AMMECR1-like protein